Organism: Haemophilus influenzae (strain ATCC 51907 / DSM 11121 / KW20 / Rd)

Sub-pathway: (S)-malate from fumarate
Step 1 of 1: Fumarate hydratase class II, gene fumC (HI_1398), UniProt P71384, EC 4.2.1.2
  (S)-malate = fumarate + H2O [RHEA:12460]
  Location: Cytoplasm
  Evidence for the pathway: by sequence model

Sub-pathway: succinate from succinyl-CoA (ligase route)
Step 1 of 1: Succinate--CoA ligase [ADP-forming] subunit beta, gene sucC (HI_1196), UniProt P45101, EC 6.2.1.5
  succinyl-CoA + ADP + phosphate => succinate + ATP + CoA [RHEA:17661]
  succinyl-CoA + GDP + phosphate => GTP + succinate + CoA [RHEA:22120]
  Cofactors: Mg(2+)
  Function: Succinyl-CoA synthetase functions in the citric acid cycle (TCA), coupling the hydrolysis of succinyl-CoA to the synthesis of either ATP or GTP and thus represents the only step of substrate-level phosphorylation in the TCA. The beta subunit provides nucleotide specificity of the enzyme and binds the substrate succinate, while the binding sites for coenzyme A and phosphate are found in the alpha subunit.
  Evidence for the pathway: by sequence model
Step 1 of 1: Succinate--CoA ligase [ADP-forming] subunit alpha, gene sucD (HI_1197), UniProt P45102, EC 6.2.1.5
  succinyl-CoA + ADP + phosphate => succinate + ATP + CoA [RHEA:17661]
  succinyl-CoA + GDP + phosphate => GTP + succinate + CoA [RHEA:22120]
  Function: Succinyl-CoA synthetase functions in the citric acid cycle (TCA), coupling the hydrolysis of succinyl-CoA to the synthesis of either ATP or GTP and thus represents the only step of substrate-level phosphorylation in the TCA. The alpha subunit of the enzyme binds the substrates coenzyme A and phosphate, while succinate binding and nucleotide specificity is provided by the beta subunit.
  Evidence for the pathway: by sequence model

Pathway: tricarboxylic acid cycle (carbohydrate metabolism) in Haemophilus influenzae (strain ATCC 51907 / DSM 11121 / KW20 / Rd).
